Reaction: H+ + NADPH + O2 + (S)-N-Methylcoclaurine <-> H2O + NADP+ + 3'-Hydroxy-N-methyl-(S)-coclaurine (SABIO-RK)
Pathways: Biosynthesis of secondary metabolites; Isoquinoline alkaloid biosynthesis; Metabolic pathways
KEGG Reaction: R05732
MetaNetX Reaction: MNXR149297
Rhea Reaction: 16649
MetaCyc Reaction: 1.14.13.71-RXN

Eschscholzia californica: N-methylcoclaurine 3'-monooxygenase (EC 1.14.14.102), CYP80B1 (O64899). Source: Molecular cloning and functional heterologous expression of two alleles encoding (S)-N-methylcoclaurine 3'-hydroxylase (CYP80B1), a new methyl jasmonate-inducible cytochrome P-450-dependent mono-oxygenase of benzylisoquinoline alkaloid biosynthesis (PMID 9681018).
  - (S)-N-Methylcoclaurine + O2 + NADPH + H+ => H2O + 3'-Hydroxy-N-methyl-(S)-coclaurine + NADP+; recombinant; pH 8, 37 °C; Km((S)-N-Methylcoclaurine) 1.5e-05 M, concentration(NADPH) 0.0004 M, concentration(unknown compound) 1.5 mg/ml
  - NADPH + H+ + O2 + (S)-N-Methylcoclaurine => H2O + 3'-Hydroxy-N-methyl-(S)-coclaurine + NADP+; recombinant; pH 8, 37 °C; concentration(NADPH) 0.0004 M, Km((S)-N-Methylcoclaurine) 1.5e-05 M, concentration(unknown compound) 1.5 mg/ml